Stard13 (MGI:MGI:2385331)
Organism: Mus musculus
Type: Gene Ontology causal activity model

Annotated activities:
- Stard13 acts causally upstream of or within not angiogenesis involved in wound healing [mutant phenotype: PMID 20208559]
- Stard13 acts causally upstream of or within negative regulation of sprouting angiogenesis [mutant phenotype: PMID 20208559]
- Stard13 acts causally upstream of or within endothelial cell migration [sequence orthology: PMID 20208559]
- Stard13 acts causally upstream of or within negative regulation of cell migration involved in sprouting angiogenesis [sequence orthology: PMID 20208559]
- Stard13 acts causally upstream of or within endothelial tube lumen extension [sequence orthology: PMID 20208559]